pathway: Biosynthesis of 12-, 14- and 16-membered macrolides

ModelSEED model template for Gram-positive bacteria, version 7. Each reaction is followed by the functional roles that bring it into a model.

O2 + Abomacetin => H2O + Erythromycin E (rxn03808; gapfilling)
S-Adenosyl-homocysteine + H+ + Abomacetin <=> S-Adenosyl-L-methionine + Erythromycin C (rxn03809; conditional)
Erythromycin C + dTDP-L-megosamine <=> dTDP + Megalomicin A (rxn04367; gapfilling)
dTDP + 3-O-Mycarosylerythronolide B <=> dTDP-beta-L-mycarose + Erythronolide B (rxn03819; conditional)
dTDP-beta-L-mycarose + Demethyllactenocin <=> dTDP + Demethylmacrocin (rxn14324; gapfilling)
S-Adenosyl-L-methionine + Demethylmacrocin <=> S-Adenosyl-homocysteine + H+ + Macrocin (rxn02052; conditional)
S-Adenosyl-L-methionine + Macrocin <=> S-Adenosyl-homocysteine + H+ + Tylosin (rxn02051; conditional)
3-O-Mycarosylerythronolide B + dTDP-alpha-D-desosamine <=> dTDP + Erythromycin D (rxn03820; conditional)
dTDP-D-mycaminose + Tylactone <=> dTDP + 5-O-beta-D-Mycaminosyltylactone (rxn04311; conditional)
dTDP-6-deoxy-D-allose + 5-O-beta-D-Mycaminosyltylonolide <=> dTDP + Demethyllactenocin (rxn04312; conditional)
dTDP-L-mycarose + Demethyllactenocin <=> dTDP + Demethylmacrocin (rxn04313; conditional)
dTDP-L-olivose + Oleandolide <=> dTDP + L-Olivosyl-oleandolide (rxn04316; gapfilling)
S-Adenosyl-L-methionine + L-Olivosyl-oleandolide <=> S-Adenosyl-homocysteine + H+ + L-Oleandrosyl-oleandolide (rxn04317; conditional)
dTDP-D-desosamine + L-Oleandrosyl-oleandolide <=> dTDP + Romicil (rxn04318; gapfilling)
dTDP-L-oleandrose + Avermectin B2a aglycone <=> dTDP + Avermectin B2a monosaccharide (rxn04345; conditional)
dTDP-L-oleandrose + Avermectin B2a monosaccharide <=> dTDP + Avermectin B2a (rxn04346; conditional)
dTDP-L-oleandrose + Avermectin A2a aglycone <=> dTDP + Avermectin A2a monosaccharide (rxn04347; conditional)
dTDP-L-oleandrose + Avermectin A2a monosaccharide <=> dTDP + Avermectin A2a (rxn04348; conditional)
dTDP-L-oleandrose + Avermectin B1a aglycone <=> dTDP + Avermectin B1a monosaccharide (rxn04349; conditional)
dTDP-L-oleandrose + Avermectin B1a monosaccharide <=> dTDP + Avermectin B1a (rxn04350; conditional)
dTDP-L-oleandrose + Avermectin A1a aglycone <=> dTDP + Avermectin A1a monosaccharide (rxn04351; conditional)
dTDP-L-oleandrose + Avermectin A1a monosaccharide <=> dTDP + Avermectin A1a (rxn04352; conditional)
dTDP-L-oleandrose + Avermectin B2b aglycone <=> dTDP + Avermectin B2b monosaccharide (rxn04353; conditional)
dTDP-L-oleandrose + Avermectin B2b monosaccharide <=> dTDP + Avermectin B2b (rxn04354; conditional)
dTDP-L-oleandrose + Avermectin A2b aglycone <=> dTDP + Avermectin A2b monosaccharide (rxn04355; conditional)
dTDP-L-oleandrose + Avermectin A2b monosaccharide <=> dTDP + Avermectin A2b (rxn04356; conditional)
dTDP-L-oleandrose + Avermectin B1b aglycone <=> dTDP + Avermectin B1b monosaccharide (rxn04357; conditional)
dTDP-L-oleandrose + Avermectin B1b monosaccharide <=> dTDP + Avermectin B1b (rxn04358; conditional)
dTDP-L-oleandrose + Avermectin A1b aglycone <=> dTDP + Avermectin A1b monosaccharide (rxn04359; conditional)
dTDP-L-oleandrose + Avermectin A1b monosaccharide <=> dTDP + Avermectin A1b (rxn04360; conditional)
S-Adenosyl-homocysteine + H+ + Erythromycin B <=> S-Adenosyl-L-methionine + Erythromycin D (rxn03821; conditional)
dTDP-D-desosamine + 10-Deoxymethynolide <=> dTDP + YC-17 (rxn04321; conditional)
NADPH + O2 + H+ + YC-17 => H2O + NADP + Neomethymycin (rxn04323; conditional)
dTDP-D-desosamine + Narbonolide <=> dTDP + Narbomycin (rxn04322; conditional)
NADPH + O2 + H+ + Narbomycin => H2O + NADP + Pikromycin (rxn04325; conditional)
NADPH + H+ + 5-Oxoavermectin ''2a'' aglycone <=> NADP + Avermectin B2a aglycone (rxn04333; gapfilling)
S-Adenosyl-L-methionine + Avermectin B2a aglycone <=> S-Adenosyl-homocysteine + H+ + Avermectin A2a aglycone (rxn04337; conditional)
NADPH + H+ + 5-Oxoavermectin ''1a'' aglycone <=> NADP + Avermectin B1a aglycone (rxn04334; gapfilling)
S-Adenosyl-L-methionine + Avermectin B1a aglycone <=> S-Adenosyl-homocysteine + H+ + Avermectin A1a aglycone (rxn04338; conditional)
NADPH + H+ + 5-Oxoavermectin ''2b'' aglycone <=> NADP + Avermectin B2b aglycone (rxn04335; gapfilling)
S-Adenosyl-L-methionine + Avermectin B2b aglycone <=> S-Adenosyl-homocysteine + H+ + Avermectin A2b aglycone (rxn04339; conditional)
NADPH + H+ + 5-Oxoavermectin ''1b'' aglycone <=> NADP + Avermectin B1b aglycone (rxn04336; gapfilling)
S-Adenosyl-L-methionine + Avermectin B1b aglycone <=> S-Adenosyl-homocysteine + H+ + Avermectin A1b aglycone (rxn04340; conditional)
NADPH + O2 + H+ + YC-17 => H2O + NADP + Methymycin (rxn04324; conditional)